Fear learning and memory across adolescent development Hormones and Behavior Special Issue: Puberty and Adolescence
Fear learning and memory across adolescent development Hormones and Behavior Special Issue: Puberty and Adolescence. Siobhan S. Pattwell, et al. Horm Behav. ;64(2):380-389. PMC3761221, F4

Diagrammatic representation of adult neural circuitry implicated in (A) fear expression and (B) fear extinction. (C) A lack of contextual fear expression in adolescent mice can be traced to immature CA1. Without proper CA1-PL and CA1-BA inputs, there is a lack of downstream activation of CE output neurons, resulting in a diminished or suppressed fear response. (Weak signals and low functional connectivity represented by dotted lines). (D) A lack of CA1 excitatory input to IL combined with a lack of CA1 inhibitory input to BA, typical in cued fear extinction, results in reduced inhibition of CE output neurons, resulting in fear expression and a lack of extinction. Arrowheads delineate pathway excitation; straight ends delineate pathway inhibition. (BA, basal amygdala; LA, lateral amygdala; CE, central amygdala; vmPFC, ventromedial prefrontal cortex; PL, prelimbic cortex; IL, infralimbic cortex; ITC, intercalated cells). *For simplicity, connection arrows are delineated as being unidirectional, although bidirectional projections exist.

Candidate Homo sapiens genes, from OCR of the figure and alias matching: CA1, CA3, CAT
Candidate Mus musculus genes, from OCR of the figure and alias matching: pl, ba, Cat
